RHEA:36523: (9Z,12Z,15Z)-octadecatrienoyl-CoA + malonyl-CoA + H(+) = (11Z,14Z,17Z)-3-oxoeicosatrienoyl-CoA + CO2 + CoA

Participants:
- (9Z,12Z,15Z)-octadecatrienoyl-CoA [α-linolenoyl-CoA(4−)]: CHEBI:74034; formula C39H60N7O17P3S, charge -4; SMILES CC/C=C\C/C=C\C/C=C\CCCCCCCC(=O)SCCNC(=O)CCNC(=O)[C@H](O)C(C)(C)COP(=O)([O-])OP(=O)([O-])OC[C@H]1O[C@@H](n2cnc3c(N)ncnc32)[C@H](O)[C@@H]1OP(=O)([O-])[O-]
- malonyl-CoA [malonyl-CoA(5−)]: CHEBI:57384; formula C24H33N7O19P3S, charge -5; SMILES CC(C)(COP(=O)([O-])OP(=O)([O-])OC[C@H]1O[C@@H](n2cnc3c(N)ncnc32)[C@H](O)[C@@H]1OP(=O)([O-])[O-])[C@@H](O)C(=O)NCCC(=O)NCCSC(=O)CC(=O)[O-]
- H(+) [hydron]: CHEBI:15378; formula H, charge 1; SMILES [H+]
- (11Z,14Z,17Z)-3-oxoeicosatrienoyl-CoA [(11Z,14Z,17Z)-3-oxoicosatrienoyl-CoA(4−)]: CHEBI:74054; formula C41H62N7O18P3S, charge -4; SMILES CC/C=C\C/C=C\C/C=C\CCCCCCCC(=O)CC(=O)SCCNC(=O)CCNC(=O)[C@H](O)C(C)(C)COP(=O)([O-])OP(=O)([O-])OC[C@H]1O[C@@H](n2cnc3c(N)ncnc32)[C@H](O)[C@@H]1OP(=O)([O-])[O-]
- CO2 [carbon dioxide]: CHEBI:16526; formula CO2, charge 0; SMILES O=C=O
- CoA [coenzyme A(4−)]: CHEBI:57287; formula C21H32N7O16P3S, charge -4; SMILES CC(C)(COP(=O)([O-])OP(=O)([O-])OC[C@H]1O[C@@H](n2cnc3c(N)ncnc32)[C@H](O)[C@@H]1OP(=O)([O-])[O-])[C@@H](O)C(=O)NCCC(=O)NCCS
Reaction SMILES (left to right): CC/C=C\C/C=C\C/C=C\CCCCCCCC(=O)SCCNC(=O)CCNC(=O)[C@H](O)C(C)(C)COP(=O)([O-])OP(=O)([O-])OC[C@H]1O[C@@H](N2C=NC3=C2N=CN=C3N)[C@H](O)[C@@H]1OP(=O)([O-])[O-].CC(C)(COP(=O)([O-])OP(=O)([O-])OC[C@H]1O[C@@H](N2C=NC3=C2N=CN=C3N)[C@H](O)[C@@H]1OP(=O)([O-])[O-])[C@@H](O)C(=O)NCCC(=O)NCCSC(=O)CC(=O)[O-].[H+]>>CC/C=C\C/C=C\C/C=C\CCCCCCCC(=O)CC(=O)SCCNC(=O)CCNC(=O)[C@H](O)C(C)(C)COP(=O)([O-])OP(=O)([O-])OC[C@H]1O[C@@H](N2C=NC3=C2N=CN=C3N)[C@H](O)[C@@H]1OP(=O)([O-])[O-].O=C=O.CC(C)(COP(=O)([O-])OP(=O)([O-])OC[C@H]1O[C@@H](N2C=NC3=C2N=CN=C3N)[C@H](O)[C@@H]1OP(=O)([O-])[O-])[C@@H](O)C(=O)NCCC(=O)NCCS
Status: approved, chemically balanced.
Specific form of: a long-chain fatty acyl-CoA + malonyl-CoA + H(+) = a long-chain 3-oxo-fatty acyl-CoA + CO2 + CoA (RHEA:87635)

Enzymes curated in Swiss-Prot (20 proteins, 11 organisms):
- Homo sapiens (Human): ELOVL7, Very long chain fatty acid elongase 7 (A1L3X0; physiological direction left-to-right; experimental; PMID:20937905, PMID:21959040); ELOVL6, Very long chain fatty acid elongase 6 (Q9H5J4; physiological direction left-to-right; experimental; PMID:20937905); ELOVL3, Very long chain fatty acid elongase 3 (Q9HB03; physiological direction left-to-right; experimental; PMID:20937905); ELOVL5, Very long chain fatty acid elongase 5 (Q9NYP7; physiological direction left-to-right; experimental; PMID:10970790, PMID:20937905)
- Bos taurus (Bovine): ELOVL7, Very long chain fatty acid elongase 7 (A0JNC4; physiological direction left-to-right; by similarity); ELOVL5, Very long chain fatty acid elongase 5 (Q2KJD9; physiological direction left-to-right; by similarity)
- Danio rerio (Zebrafish) (Brachydanio rerio): elovl6, Very long chain fatty acid elongase 6 (Q6PC64; physiological direction left-to-right; by similarity)
- Gallus gallus (Chicken): ELOVL6, Very long chain fatty acid elongase 6 (Q5ZJR8; physiological direction left-to-right; by similarity)
- Macaca fascicularis (Crab-eating macaque) (Cynomolgus monkey): ELOVL5, Very long chain fatty acid elongase 5 (Q4R516; physiological direction left-to-right; by similarity)
- Mus musculus (Mouse): Elovl3, Very long chain fatty acid elongase 3 (O35949; physiological direction left-to-right; by similarity); Elovl5, Very long chain fatty acid elongase 5 (Q8BHI7; physiological direction left-to-right; by similarity); Elovl6, Very long chain fatty acid elongase 6 (Q920L5; physiological direction left-to-right; by similarity); Elovl7, Very long chain fatty acid elongase 7 (Q9D2Y9; physiological direction left-to-right; by similarity)
- Pongo abelii (Sumatran orangutan) (Pongo pygmaeus abelii): ELOVL5, Very long chain fatty acid elongase 5 (Q5RFL5; physiological direction left-to-right; by similarity)
- Rattus norvegicus (Rat): Elovl7, Very long chain fatty acid elongase 7 (D4ADY9; physiological direction left-to-right; by similarity); Elovl6, Very long chain fatty acid elongase 6 (Q920L6; physiological direction left-to-right; by similarity); Elovl5, Very long chain fatty acid elongase 5 (Q920L7; physiological direction left-to-right; by similarity)
- Tachysurus fulvidraco (Yellow catfish) (Pimelodus fulvidraco): ELOVL5, Very long chain fatty acid elongase 5 (A0A0C5PHQ7; physiological direction left-to-right; by similarity)
- Xenopus laevis (African clawed frog): elovl5, Very long chain fatty acid elongase 5 (Q32NI8; physiological direction left-to-right; by similarity)
- Xenopus tropicalis (Western clawed frog) (Silurana tropicalis): elovl5, Very long chain fatty acid elongase 5 (Q5M8U1; physiological direction left-to-right; by similarity)

Literature: PMID:22216341, PMID:21959040, PMID:20937905, PMID:23597093
